Complex: MED1-RXRA-THRA complex
Species: Homo sapiens
Database: CORUM
Description: When RXRA-THRA heterodimers are bound to a specific T3 response element (DR4 or TREpal), addition of a saturating concentration of liothyronine (T3) induced a robust interaction with MED1 (TRAP220), whereas addition of a saturating concentration of 9-cis retinoic acid had no effect.
Synonyms: TRAP220-RXRA-THRA complex
Functions: nucleus; cellular response to thyroid hormone stimulus
Drugs: Using streptavidin-agarose precipitation experiments, it was shown that liothyronine (T3) increases formation of the MED1-RXRA-THRA complex (PMID: 10891484).
Cell line: in vitro
Purification: coimmunoprecipitation
Reference: PMID 10891484

Subunits (3):
- MED1 (mediator complex subunit 1): Mediator of RNA polymerase II transcription subunit 1
- RXRA (retinoid X receptor alpha): Retinoic acid receptor RXR-alpha
- THRA (thyroid hormone receptor alpha): Thyroid hormone receptor alpha
